Organism: Pseudobacillus badius (Bacillus badius)

Sub-pathway: L-phenylalanine from phenylpyruvate (PDH route)
Step 1 of 1: Phenylalanine dehydrogenase, gene pdh, UniProt Q59224, EC 1.4.1.20
  L-phenylalanine + NAD(+) + H2O = 3-phenylpyruvate + NH4(+) + NADH + H(+) [RHEA:21408] PMID:29051071
  Function: Catalyzes the reversible NAD(+)-dependent oxidative deamination of L-phenylalanine to phenylpyruvate. Is also able to act on L-tyrosine, but with 100-fold lower efficiency.
  Evidence for the pathway: curator inference (PMID:29051071)

Pathway: L-phenylalanine biosynthesis (amino-acid biosynthesis) in Pseudobacillus badius (Bacillus badius).
